MNXR96683: Chlorophyllide a oxidase

Reaction: Chlorophyllide a + O2 = Chlorophyllide b + H2O
Not balanced or not checked.
Compounds:
- Chlorophyllide a (MNXM735405; biggM:chlld)
- O2 (MNXM735438; chebi:15379), O2, charge 0, SMILES O=O
- Chlorophyllide b (MNXM741348; biggM:chldb)
- H2O (WATER; mnx:WATER), H2O, charge 0, SMILES [H]O[H]

The same reaction in each source database:
- BiGG CHLDAO (Chlorophyllide a oxidase): Chlorophyllide b + H2O H2O = Chlorophyllide a + O2 O2
